Organism: Shewanellaceae
Source: RegPrecise 3
Regulator type: Transcription factor
Regulation mode: repressor
Genomes: Shewanella sp MR-4 (5 genes); Shewanella sp MR-7 (5 genes); Shewanella sp ANA-3 (5 genes); Shewanella oneidensis MR-1 (2 genes); Shewanella piezotolerans WP3 (5 genes); Shewanella denitrificans OS217 (5 genes); Shewanella frigidimarina NCIMB 400 (5 genes); Shewanella putrefaciens CN-32 (5 genes); Shewanella loihica PV-4 (5 genes); Shewanella baltica OS155 (5 genes); Shewanella amazonensis SB2B (5 genes); Shewanella sp W3-18-1 (5 genes); Shewanella woodyi ATCC 51908 (5 genes); Shewanella pealeana ATCC 700345 (5 genes); Shewanella sediminis HAW-EB3 (5 genes); Shewanella halifaxensis HAW-EB4 (5 genes)
Most common sites: CTGTCAACG-(15)-GGTTTACCA, TGGTAAACC-(15)-CGTTGACAG, CTGTCAATG-(15)-GGTTTACTA, TAGTAAACC-(15)-CATTGACAG, TAGTAAACT-(15)-CGTTGACAG, CTGTCAACG-(15)-AGTTTACTA

Regulated gene orthologs, most conserved first:
- bioA (Adenosylmethionine-8-amino-7-oxononanoate aminotransferase (EC 2.6.1.62)): 16 of 16 genomes (Shewmr4_2360, Shewmr7_2432, Shewana3_2520, SO_2741, swp_2929, Sden_1657, Sfri_1474, Sputcn32_2346, Shew_1718, Sbal_1757, Sama_1437, Sputw3181_1662, Swoo_1865, Spea_1800, Ssed_2777, Shal_2478)
- bioB (Biotin synthase (EC 2.8.1.6)): 16 of 16 genomes (Shewmr4_2359, Shewmr7_2431, Shewana3_2519, SO_2740, swp_2928, Sden_1658, Sfri_1475, Sputcn32_2345, Shew_1719, Sbal_1758, Sama_1438, Sputw3181_1663, Swoo_1866, Spea_1801, Ssed_2776, Shal_2477)
- bioF (8-amino-7-oxononanoate synthase (EC 2.3.1.47)): 15 of 16 genomes (Shewmr4_2358, Shewmr7_2430, Shewana3_2518, swp_2927, Sden_1659, Sfri_1476, Sputcn32_2344, Shew_1720, Sbal_1759, Sama_1439, Sputw3181_1664, Swoo_1867, Spea_1802, Ssed_2775, Shal_2476)
- bioC (Biotin synthesis protein bioC): 15 of 16 genomes (Shewmr4_2357, Shewmr7_2429, Shewana3_2517, swp_2926, Sden_1660, Sfri_1477, Sputcn32_2343, Shew_1721, Sbal_1760, Sama_1440, Sputw3181_1665, Swoo_1868, Spea_1803, Ssed_2774, Shal_2475)
- bioD (Dethiobiotin synthetase (EC 6.3.3.3)): 15 of 16 genomes (Shewmr4_2356, Shewmr7_2428, Shewana3_2516, swp_2925, Sden_1661, Sfri_1478, Sputcn32_2342, Shew_1722, Sbal_1761, Sama_1441, Sputw3181_1666, Swoo_1869, Spea_1804, Ssed_2773, Shal_2474)

Regulog: BirA - Shewanellaceae
Biological process: Biotin biosynthesis
Effector: Biotin
Regulator family: BirA
